physostigmine heptyl
Rattus norvegicus, Comparative Toxicogenomics Database, MeSH C052450

Physostigmine heptyl results in increased secretion of protein modified form:
- App (PMID 7605915)
